Reaction pattern (SMIRKS) and its reactant and product patterns
[#6:4]:[#6:3]-[#6@:2]([H])(-[#8:10]([H]))[C@:1]([#8:11]([H]))([#6:6]=[#6:5])[#6](-[#8-])=O>>[#8:11]([H])-[#6:1](-[#6:6]=[#6:5])=[#6:2](-[#8:10]([H]))-[#6:3]:[#6:4]
[#6:4]:[#6:3]-[#6@:2]([H])(-[#8:10]([H]))[C@:1]([#8:11]([H]))([#6:6]=[#6:5])[#6](-[#8-])=O
[#8:11]([H])-[#6:1](-[#6:6]=[#6:5])=[#6:2](-[#8:10]([H]))-[#6:3]:[#6:4]

Rule bt0055-3469.3: 1-carboxy-2-unsubstituted Aromatic > Catechol derivative